Reaction catalysed:
- a 4-hydroxy-3-(all-trans-polyprenyl)benzoate + H(+) = a 2-(all-trans-polyprenyl)phenol + CO2
Rhea reactions: 4-hydroxy-3-(all-trans-octaprenyl)benzoate + H(+) = 2-all-trans-octaprenylphenol + CO2 (RHEA:27778); a 4-hydroxy-3-(all-trans-polyprenyl)benzoate + H(+) = a 2-(all-trans-polyprenyl)phenol + CO2 (RHEA:41680); 4-hydroxy-3-(all-trans-hexaprenyl)benzoate + H(+) = 2-all-trans-hexaprenylphenol + CO2 (RHEA:44568); 4-hydroxy-3-(all-trans-heptaprenyl)benzoate + H(+) = 2-all-trans-heptaprenylphenol + CO2 (RHEA:44572); 4-hydroxy-3-(all-trans-nonaprenyl)benzoate + H(+) = 2-all-trans-nonaprenylphenol + CO2 (RHEA:44576); 4-hydroxy-3-(all-trans-decaprenyl)benzoate + H(+) = 2-all-trans-decaprenylphenol + CO2 (RHEA:44580)
Cofactors recorded on its proteins: prenylated FMN (145), Mn(2+) (145)
Pathways recorded on its proteins:
- Cofactor biosynthesis; ubiquinone biosynthesis (145)

Swiss-Prot proteins (145 in 145 organisms):
- Actinobacillus pleuropneumoniae serotype 3 (strain JL03): ubiD (B0BR38)
- Actinobacillus pleuropneumoniae serotype 5b (strain L20): ubiD (A3N287)
- Actinobacillus pleuropneumoniae serotype 7 (strain AP76): ubiD (B3H2C0)
- Aeromonas hydrophila subsp. hydrophila (strain ATCC 7966 / DSM 30187 / BCRC 13018 / CCUG 14551 / JCM 1027 / KCTC 2358 / NCIMB 9240 / NCTC 8049): ubiD (A0KEH3)
- Aeromonas salmonicida (strain A449): ubiD (A4STJ3)
- Albidiferax ferrireducens (strain ATCC BAA-621 / DSM 15236 / T118) (Rhodoferax ferrireducens): ubiD (Q223B1)
- Alcanivorax borkumensis (strain ATCC 700651 / DSM 11573 / NCIMB 13689 / SK2): ubiD (Q0VLN5)
- Alkalilimnicola ehrlichii (strain ATCC BAA-1101 / DSM 17681 / MLHE-1): ubiD (Q0A5L6)
- Alteromonas mediterranea (strain DSM 17117 / CIP 110805 / LMG 28347 / Deep ecotype): ubiD1 (B4RY55)
- Aromatoleum aromaticum (strain DSM 19018 / LMG 30748 / EbN1) (Azoarcus sp. (strain EbN1)): ubiD (Q5P5M6)
- Azoarcus olearius: ubiD (A1KBR8)
- Azotobacter vinelandii (strain DJ / ATCC BAA-1303): ubiD (C1DJ26)
- Blochmanniella floridana: ubiD (Q7VRJ3)
- Blochmanniella pennsylvanica (strain BPEN): ubiD (Q491V9)
- Bordetella bronchiseptica (strain ATCC BAA-588 / NCTC 13252 / RB50) (Alcaligenes bronchisepticus): ubiD (Q7WML9)
- Bordetella parapertussis (strain 12822 / ATCC BAA-587 / NCTC 13253): ubiD (Q7WB52)
- Bordetella pertussis (strain Tohama I / ATCC BAA-589 / NCTC 13251): ubiD (Q7VZ72)
- Bordetella petrii (strain ATCC BAA-461 / DSM 12804 / CCUG 43448 / CIP 107267 / Se-1111R): ubiD (A9HZS2)
- Burkholderia lata (strain ATCC 17760 / DSM 23089 / LMG 22485 / NCIMB 9086 / R18194 / 383): ubiD (Q39IR6)
- Burkholderia mallei (strain ATCC 23344): ubiD (Q62HU9)
- Burkholderia multivorans (strain ATCC 17616 / 249): ubiD (A9AF28)
- Burkholderia orbicola (strain AU 1054): ubiD (Q1BYC0)
- Burkholderia pseudomallei (strain 1710b): ubiD (Q3JPM4)
- Burkholderia pseudomallei (strain K96243): ubiD (Q63RP1)
- Burkholderia thailandensis (strain ATCC 700388 / DSM 13276 / CCUG 48851 / CIP 106301 / E264): ubiD (Q2SYC8)
- Cellvibrio japonicus (strain Ueda107) (Pseudomonas fluorescens subsp. cellulosa): ubiD (B3PI23)
- Chromobacterium violaceum (strain ATCC 12472 / DSM 30191 / JCM 1249 / CCUG 213 / NBRC 12614 / NCIMB 9131 / NCTC 9757 / MK): ubiD (Q7NQN3)
- Chromohalobacter israelensis (strain ATCC BAA-138 / DSM 3043 / CIP 106854 / NCIMB 13768 / 1H11) (Chromohalobacter salexigens): ubiD (Q1R011)
- Citrobacter koseri (strain ATCC BAA-895 / CDC 4225-83 / SGSC4696): ubiD (A8ACZ0)
- Colwellia psychrerythraea (strain 34H / ATCC BAA-681) (Vibrio psychroerythus): ubiD (Q48AG8)
- Cronobacter sakazakii (strain ATCC BAA-894) (Enterobacter sakazakii): ubiD (A7MQM8)
- Cupriavidus metallidurans (strain ATCC 43123 / DSM 2839 / NBRC 102507 / CH34) (Ralstonia metallidurans): ubiD (Q1LJV5)
- Cupriavidus pinatubonensis (strain JMP 134 / LMG 1197) (Cupriavidus necator (strain JMP 134)): ubiD (Q474N8)
- Cupriavidus taiwanensis (strain DSM 17343 / BCRC 17206 / CCUG 44338 / CIP 107171 / LMG 19424 / R1) (Ralstonia taiwanensis (strain LMG 19424)): ubiD (B3R5V3)
- Dechloromonas aromatica (strain RCB): ubiD (Q47J09)
- Ectopseudomonas mendocina (strain ymp) (Pseudomonas mendocina): ubiD (A4XP18)
- Edwardsiella ictaluri (strain 93-146): ubiD (C5BCB4)
- Enterobacter sp. (strain 638): ubiD (A4WFX7)
- Erwinia tasmaniensis (strain DSM 17950 / CFBP 7177 / CIP 109463 / NCPPB 4357 / Et1/99): ubiD (B2VFE2)
- Escherichia coli (strain ATCC 8739 / DSM 1576 / NBRC 3972 / NCIMB 8545 / WDCM 00012 / Crooks): ubiD (B1IW64)
- Escherichia coli (strain K12): ubiD (P0AAB4)
- Escherichia coli (strain UTI89 / UPEC): ubiD (Q1R469)
- Escherichia coli O139:H28 (strain E24377A / ETEC): ubiD (A7ZU48)
- Escherichia coli O157:H7: ubiD (P58194)
- Escherichia coli O1:K1 / APEC: ubiD (A1AI30)
- Escherichia coli O6:H1 (strain CFT073 / ATCC 700928 / UPEC): ubiD (P0AAB5)
- Escherichia coli O6:K15:H31 (strain 536 / UPEC): ubiD (Q0TAL3)
- Escherichia coli O9:H4 (strain HS): ubiD (A8A6U8)
- Glaesserella parasuis serovar 5 (strain SH0165) (Haemophilus parasuis): ubiD (B8F7S2)
- Haemophilus ducreyi (strain 35000HP / ATCC 700724): ubiD (Q9RPX1)
- Hahella chejuensis (strain KCTC 2396): ubiD (Q2SQ75)
- Halorhodospira halophila (strain DSM 244 / SL1) (Ectothiorhodospira halophila (strain DSM 244 / SL1)): ubiD (A1WZD4)
- Hamiltonella defensa subsp. Acyrthosiphon pisum (strain 5AT): ubiD (C4K7Y1)
- Herminiimonas arsenicoxydans: ubiD (A4G3Y4)
- Histophilus somni (strain 129Pt) (Haemophilus somnus): ubiD (Q0I278)
- Histophilus somni (strain 2336) (Haemophilus somnus): ubiD (B0USL2)
- Idiomarina loihiensis (strain ATCC BAA-735 / DSM 15497 / L2-TR): ubiD (Q5QYG1)
- Janthinobacterium sp. (strain Marseille) (Minibacterium massiliensis): ubiD (A6T0H8)
- Klebsiella pneumoniae subsp. pneumoniae (strain ATCC 700721 / MGH 78578): ubiD (A6TGM1)
- Klebsiella variicola (strain 342) (Klebsiella pneumoniae): ubiD (B5XYH3)
- Laribacter hongkongensis (strain HLHK9): ubiD (C1DCP3)
- Legionella pneumophila (strain Corby): ubiD (A5IIC6)
- Legionella pneumophila (strain Lens): ubiD (Q5WSL6)
- Legionella pneumophila (strain Paris): ubiD (Q5X0U5)
- Legionella pneumophila subsp. pneumophila (strain Philadelphia 1 / ATCC 33152 / DSM 7513): ubiD (Q5ZRE9)
- Marinobacter nauticus (strain ATCC 700491 / DSM 11845 / VT8) (Marinobacter aquaeolei): ubiD (A1TXW4)
- Methylococcus capsulatus (strain ATCC 33009 / NCIMB 11132 / Bath): ubiD (Q602K0)
- Neisseria gonorrhoeae (strain ATCC 700825 / FA 1090): ubiD (Q5F742)
- Neisseria gonorrhoeae (strain NCCP11945): ubiD (B4RN63)
- Neisseria meningitidis serogroup A / serotype 4A (strain DSM 15465 / Z2491): ubiD (Q9JT68)
- Neisseria meningitidis serogroup B (strain ATCC BAA-335 / MC58): ubiD (Q9JY86)
- Neisseria meningitidis serogroup C / serotype 2a (strain ATCC 700532 / DSM 15464 / FAM18): ubiD (A1KVA2)
- Nitrosococcus oceani (strain ATCC 19707 / BCRC 17464 / JCM 30415 / NCIMB 11848 / C-107): ubiD (Q3JEK5)
- Nitrosomonas europaea (strain ATCC 19718 / CIP 103999 / KCTC 2705 / NBRC 14298): ubiD (Q82TP1)
- Nitrosomonas eutropha (strain DSM 101675 / C91 / Nm57): ubiD (Q0AH00)
- Nitrosospira multiformis (strain ATCC 25196 / NCIMB 11849 / C 71): ubiD (Q2Y5S4)
- Paraburkholderia phytofirmans (strain DSM 17436 / LMG 22146 / PsJN) (Burkholderia phytofirmans): ubiD (B2T6D4)
- Paraburkholderia xenovorans (strain LB400): ubiD (Q13V32)
- Pasteurella multocida (strain Pm70): ubiD (Q9CP43)
- Pectobacterium atrosepticum (strain SCRI 1043 / ATCC BAA-672) (Erwinia carotovora subsp. atroseptica): ubiD (Q6DAP8)
- Photorhabdus laumondii subsp. laumondii (strain DSM 15139 / CIP 105565 / TT01) (Photorhabdus luminescens subsp. laumondii): ubiD (Q7MZ89)
- Proteus mirabilis (strain HI4320): ubiD (B4EWD9)
- Pseudoalteromonas translucida (strain TAC 125): ubiD (Q3IDJ8)
- Pseudomonas aeruginosa (strain ATCC 15692 / DSM 22644 / CIP 104116 / JCM 14847 / LMG 12228 / 1C / PRS 101 / PAO1): ubiD (Q9HTV3)
- Pseudomonas aeruginosa (strain LESB58): ubiD (B7V5C7)
- Pseudomonas aeruginosa (strain UCBPP-PA14): ubiD (Q02EC7)
- Pseudomonas entomophila (strain DSM 28517 / CCUG 61470 / CECT 7985 / L48): ubiD (Q1I337)
- Pseudomonas fluorescens (strain ATCC BAA-477 / NRRL B-23932 / Pf-5): ubiD (Q4K3Z5)
- Pseudomonas fluorescens (strain Pf0-1): ubiD (Q3K4W3)
- Pseudomonas fluorescens (strain SBW25): ubiD (C3K3Y8)
- Pseudomonas paraeruginosa (strain DSM 24068 / PA7) (Pseudomonas aeruginosa (strain PA7)): ubiD (A6VE11)
- Pseudomonas putida (strain ATCC 47054 / DSM 6125 / CFBP 8728 / NCIMB 11950 / KT2440): ubiD (Q88CG8)
- Pseudomonas putida (strain ATCC 700007 / DSM 6899 / JCM 31910 / BCRC 17059 / LMG 24140 / F1): ubiD (A5WAT0)
- Pseudomonas putida (strain GB-1): ubiD (B0KP99)
- Pseudomonas putida (strain W619): ubiD (B1JFC8)
- Pseudomonas savastanoi pv. phaseolicola (strain 1448A / Race 6) (Pseudomonas syringae pv. phaseolicola (strain 1448A / Race 6)): ubiD (Q48PS5)
- Pseudomonas syringae pv. syringae (strain B728a): ubiD (Q4ZZP7)
- Pseudomonas syringae pv. tomato (strain ATCC BAA-871 / DC3000): ubiD (Q87UQ5)
- Psychromonas ingrahamii (strain DSM 17664 / CCUG 51855 / 37): ubiD (A1SZG1)
- Ralstonia nicotianae (strain ATCC BAA-1114 / GMI1000) (Ralstonia solanacearum): ubiD (Q8Y1I2)
- Ralstonia pickettii (strain 12J): ubiD (B2U7E6)
- Saccharophagus degradans (strain 2-40 / ATCC 43961 / DSM 17024): ubiD (Q21EG7)
- Salmonella arizonae (strain ATCC BAA-731 / CDC346-86 / RSK2980): ubiD (A9MIX5)
- Salmonella choleraesuis (strain SC-B67): ubiD (Q57HN0)
- Salmonella paratyphi A (strain ATCC 9150 / SARB42): ubiD (Q5PKQ5)
- Salmonella paratyphi B (strain ATCC BAA-1250 / SPB7): ubiD (A9MYA6)
- Salmonella typhi: ubiD (Q8Z3C3)
- Salmonella typhimurium (strain LT2 / SGSC1412 / ATCC 700720): ubiD (Q9L6M0)
- Shewanella amazonensis (strain ATCC BAA-1098 / SB2B): ubiD (A1S2N0)
- Shewanella baltica (strain OS155 / ATCC BAA-1091): ubiD (A3CZT2)
- Shewanella baltica (strain OS185): ubiD (A6WT44)
- Shewanella baltica (strain OS195): ubiD (A9L4M9)
- Shewanella baltica (strain OS223): ubiD (B8E5Z9)
- Shewanella denitrificans (strain OS217 / ATCC BAA-1090 / DSM 15013): ubiD (Q12JN9)
- Shewanella frigidimarina (strain NCIMB 400): ubiD (Q07XN9)
- Shewanella halifaxensis (strain HAW-EB4): ubiD (B0TS25)
- Shewanella loihica (strain ATCC BAA-1088 / PV-4): ubiD (A3Q9T4)
- Shewanella oneidensis (strain ATCC 700550 / JCM 31522 / CIP 106686 / LMG 19005 / NCIMB 14063 / MR-1): ubiD (Q8EJG1)
- Shewanella pealeana (strain ATCC 700345 / ANG-SQ1): ubiD (A8GZW2)
- Shewanella piezotolerans (strain WP3 / JCM 13877): ubiD (B8CTN5)
- Shewanella putrefaciens (strain CN-32 / ATCC BAA-453): ubiD (A4YAT1)
- Shewanella sediminis (strain HAW-EB3): ubiD (A8FQJ5)
- Shewanella sp. (strain ANA-3): ubiD (A0KSH7)
- Shewanella sp. (strain MR-4): ubiD (Q0HMY1)
- Shewanella sp. (strain MR-7): ubiD (Q0HQV0)
- Shewanella sp. (strain W3-18-1): ubiD (A1RFJ5)
- Shewanella woodyi (strain ATCC 51908 / MS32): ubiD (B1KK65)
- Shigella boydii serotype 4 (strain Sb227): ubiD (Q31UE5)
- Shigella dysenteriae serotype 1 (strain Sd197): ubiD (Q32A18)
- Shigella flexneri: ubiD (Q83PG4)
- Shigella flexneri serotype 5b (strain 8401): ubiD (Q0SZ33)
- Shigella sonnei (strain Ss046): ubiD (Q3YVC4)
- Sodalis glossinidius (strain morsitans): ubiD (Q2NWT4)
- Stutzerimonas stutzeri (strain A1501) (Pseudomonas stutzeri): ubiD (A4VGZ9)
- Thioalkalivibrio sulfidiphilus (strain HL-EbGR7): ubiD (B8GSS8)
- Thiobacillus denitrificans (strain ATCC 25259 / T1): ubiD (Q3SMI8)
- Tolumonas auensis (strain DSM 9187 / NBRC 110442 / TA 4): ubiD (C4LD33)
- Wigglesworthia glossinidia brevipalpis: ubiD (Q8D380)
- Yersinia enterocolitica serotype O:8 / biotype 1B (strain NCTC 13174 / 8081): ubiD (A1JIG1)
- Yersinia pestis: ubiD (Q0WAP0)
- Yersinia pestis bv. Antiqua (strain Angola): ubiD (A9R751)
- Yersinia pestis bv. Antiqua (strain Antiqua): ubiD (Q1C2C1)
- Yersinia pestis bv. Antiqua (strain Nepal516): ubiD (Q1CNA2)
- Yersinia pseudotuberculosis serotype I (strain IP32953): ubiD (Q66FS1)
- Yersinia pseudotuberculosis serotype O:1b (strain IP 31758): ubiD (A7FDE9)

This is EC 4.1.1.98, 4-hydroxy-3-polyprenylbenzoate decarboxylase.
Other names: 3-octaprenyl-4-hydroxybenzoate decarboxylase; 4-hydroxy-3-solanesylbenzoate decarboxylase
Class: Lyases (EC 4.-.-.-) > Carbon-carbon lyases (EC 4.1.-.-) > Carboxy-lyases (EC 4.1.1.-)
Comments:
- The enzyme catalyzes a step in prokaryotic ubiquinone biosynthesis, as well as in plastoquinone biosynthesis in cyanobacteria.
- The enzyme can accept substrates with different polyprenyl tail lengths in vitro, but uses a specific length in vivo, which is determined by the polyprenyl diphosphate synthase that exists in the specific organism.
- It requires a prenylated flavin cofactor that is produced by EC 2.5.1.129.
